aspyridone synthetase, hybrid polyketide synthase / nonribosomal peptide synthetase
KEGG ortholog K15384
Symbol: APDA
